MNXR134622: menth-8-en-2-ol:NAD+ oxidoreductase

Reaction: (1R,4R)-dihydrocarvone = (1R,2S,4R)-neodihydrocarveol
Not balanced or not checked.
Compounds:
- (1R,4R)-dihydrocarvone (MNXM1105054; chebi:154), C10H16O, charge 0, SMILES C=C(C)[C@@H]1CC[C@@H](C)C(=O)C1
- (1R,2S,4R)-neodihydrocarveol (MNXM4156; chebi:152), C10H18O, charge 0, SMILES C=C(C)[C@@H]1CC[C@@H](C)[C@@H](O)C1
EC numbers: 1.1.1.296 (dihydrocarveol dehydrogenase)

The same reaction in each source database:
- ModelSEED rxn04244 (menth-8-en-2-ol:NAD+ oxidoreductase; (1R,2S,4R)-neo-dihydrocarveol dehydrogenase; R06378): (1R,2S,4R)-Neo-dihydrocarveol = 2 H+ + (1R,4R)-Dihydrocarvone
